# RBP3 (retinol binding protein 3)

Organism: Homo sapiens
Source: OmniPath curated transcription factor targets

Targets, with the resources that list them (6):
- BNIP3 (BCL2 interacting protein 3): KEGG
- CDC25A (cell division cycle 25A): KEGG
- CDC6 (cell division cycle 6): KEGG
- FOXM1 (forkhead box M1): KEGG
- MPP2 (MAGUK p55 scaffold protein 2): KEGG
- XIAP (X-linked inhibitor of apoptosis): KEGG
